# Serine/threonine-protein kinase 4 (gene STK4, UniProt Q13043, HMDBP01490, locus 20q11.2-q13.2); also called MST-1, Mammalian STE20-like protein kinase 1, STE20-like kinase MST1, Serine/threonine-protein kinase Krs-2

Organism: Homo sapiens
EC: 2.7.11.1
Location: Nucleus; Cytoplasm
General function: Involved in protein kinase activity
Specific function: Stress-activated, pro-apoptotic kinase which, following caspase-cleavage, enters the nucleus and induces chromatin condensation followed by internucleosomal DNA fragmentation. Key component of the Hippo signaling pathway which plays a pivotal role in organ size control and tumor suppression by restricting proliferation and promoting apoptosis. The core of this pathway is composed of a kinase cascade wherein MST1/MST2, in complex with its regulatory protein SAV1, phosphorylates and activates LATS1/2 in complex with its regulatory protein MOB1, which in turn phosphorylates and inactivates YAP1 oncoprotein and WWTR1/TAZ. Phosphorylation of YAP1 by LATS2 inhibits its translocation into the nucleus to regulate cellular genes important for cell proliferation, cell death, and cell migration. MST1/MST2 are required to repress proliferation of mature hepatocytes, to prevent activation of facultative adult liver stem cells (oval cells), and to inhibit tumor formation. Phosphorylates 'Ser-14' of histone H2B (H2BS14ph) during apoptosis. Phosphorylates FOXO3 upon oxidative stress, which results in its nuclear translocation and cell death initiation
Domains: Pkinase (PF00069)

## Associated metabolites
Magnesium; Adenosine triphosphate; ADP

## Gene Ontology
Function: protein binding; protein serine/threonine kinase activity; protein kinase activity; catalytic activity; binding; transferase activity; transferase activity, transferring phosphorus-containing groups; kinase activity; nucleoside binding; purine nucleoside binding; adenyl nucleotide binding; adenyl ribonucleotide binding; atp binding
Process: protein amino acid phosphorylation; phosphorylation; cellular metabolic process; metabolic process; biological regulation; regulation of biological process; regulation of cellular process; signal transduction; phosphorus metabolic process; phosphate metabolic process

## References
PMID 14702039, PMID 15489334, PMID 18669648, PMID 19690332, PMID 18691976, PMID 19369195, PMID 11780052, PMID 17344846, PMID 17192257, PMID 8816758, PMID 16510573, PMID 16930133, PMID 7665586, PMID 8702870, PMID 11278283, PMID 11517310, PMID 12757711, PMID 15109305, PMID 16751106